superpathway of purine biosynthesis and salvage pathways
Organism: Saccharomyces cerevisiae S288C
Type: Gene Ontology causal activity model

Activities in causal order:
1. adenine phosphoribosyltransferase activity, enabled by APT2 [GO_REF:0000123]; APT1 [GO_REF:0000123]
   adenine + 5-O-phosphonato-alpha-D-ribofuranosyl diphosphate(5-) => diphosphoric acid + adenosine 5'-monophosphate(2-) [GO_REF:0000123]
   occurs in: cytosol [GO_REF:0000123]
   part of: purine-containing compound salvage [GO_REF:0000123]
   is causally upstream of step 2 (AAH1 adenine deaminase activity) [GO_REF:0000123]
2. adenine deaminase activity, enabled by AAH1 [GO_REF:0000123]
   water + hydron + adenine => hypoxanthine + ammonium [GO_REF:0000123]
   occurs in: cytosol [GO_REF:0000123]
   part of: purine-containing compound salvage [GO_REF:0000123]
3. ribonucleoside-diphosphate reductase activity, thioredoxin disulfide as acceptor, enabled by CPX-1102 [GO_REF:0000123]; CPX-1103 [GO_REF:0000123]
   ADP(3-) + thioredoxin dithiol => water + dADP(3-) + thioredoxin dithiol [GO_REF:0000123]
   occurs in: cytosol [GO_REF:0000123]
   part of: purine-containing compound salvage [GO_REF:0000123]
4. ribonucleoside-diphosphate reductase activity, thioredoxin disulfide as acceptor, enabled by CPX-1102 [GO_REF:0000123]; CPX-1103 [GO_REF:0000123]
   GDP(3-) + thioredoxin dithiol => water + dGDP(3-) + thioredoxin disulfide [GO_REF:0000123]
   occurs in: cytosol [GO_REF:0000123]
   part of: purine-containing compound salvage [GO_REF:0000123]
5. nucleoside diphosphate kinase activity, enabled by YNK1 [GO_REF:0000123]
   ATP(4-) + dGDP(3-) => ADP(3-) + dGTP(4-) [GO_REF:0000123]
   occurs in: cytosol [GO_REF:0000123]
   part of: purine-containing compound salvage [GO_REF:0000123]
6. guanine deaminase activity, enabled by GUD1 [GO_REF:0000123]
   water + hydron + guanine => 9H-xanthine + ammonium [GO_REF:0000123]
   occurs in: cytosol [GO_REF:0000123]
   part of: purine-containing compound salvage [GO_REF:0000123]
   is causally upstream of step 8 (HPT1 hypoxanthine phosphoribosyltransferase activity) [GO_REF:0000123]
7. xanthine phosphoribosyltransferase activity, enabled by XPT1 [GO_REF:0000123]
   9H-xanthine + 5-O-phosphonato-alpha-D-ribofuranosyl diphosphate(5-) => diphosphoric acid + 5'-xanthylate(2-) [GO_REF:0000123]
   occurs in: cytosol [GO_REF:0000123]
   part of: purine-containing compound salvage [GO_REF:0000123]
8. hypoxanthine phosphoribosyltransferase activity, enabled by HPT1 [GO_REF:0000123]
   guanine + 5-O-phosphonato-alpha-D-ribofuranosyl diphosphate(5-) => diphosphoric acid + guanosine 5'-monophosphate(2-) [GO_REF:0000123]
   occurs in: cytosol [GO_REF:0000123]
   part of: purine-containing compound salvage [GO_REF:0000123]
9. amidophosphoribosyltransferase activity, enabled by ADE4 [GO_REF:0000123]
   water + 5-O-phosphonato-alpha-D-ribofuranosyl diphosphate(5-) + L-glutamine zwitterion => diphosphoric acid + L-glutamate(1-) + 5-phospho-beta-D-ribosylaminium(1-) [GO_REF:0000123]
   occurs in: cytosol [GO_REF:0000123]
   part of: purine-containing compound salvage [GO_REF:0000123]
10. phosphoribosylamine-glycine ligase activity, enabled by ADE57 [GO_REF:0000123]
   ATP(4-) + glycine zwitterion + 5-phospho-beta-D-ribosylaminium(1-) => hydron + hydrogenphosphate + ADP(3-) + N(1)-(5-phospho-D-ribosyl)glycinamide(1-) [GO_REF:0000123]
   occurs in: cytosol [GO_REF:0000123]
   part of: purine-containing compound salvage [GO_REF:0000123]
11. phosphoribosylglycinamide formyltransferase activity, enabled by ADE8 [GO_REF:0000123]
   10-formyltetrahydrofolyl-(Glu)n polyanion + N(1)-(5-phospho-D-ribosyl)glycinamide(1-) => hydron + N(2)-formyl-N(1)-(5-phospho-D-ribosyl)glycinamide(2-) + chemical entity [GO_REF:0000123]
   occurs in: cytosol [GO_REF:0000123]
   part of: purine-containing compound salvage [GO_REF:0000123]
12. phosphoribosylformylglycinamidine synthase activity, enabled by ADE6 [GO_REF:0000123]
   water + ATP(4-) + L-glutamine zwitterion + N(2)-formyl-N(1)-(5-phospho-D-ribosyl)glycinamide(2-) => hydron + 2-formamido-N(1)-(5-phospho-D-ribosyl)acetamidine + L-glutamate(1-) + hydrogenphosphate + ADP(3-) [GO_REF:0000123]
   occurs in: cytosol [GO_REF:0000123]
   part of: purine-containing compound salvage [GO_REF:0000123]
13. phosphoribosylformylglycinamidine cyclo-ligase activity, enabled by ADE57 [GO_REF:0000123]
   2-formamido-N(1)-(5-phospho-D-ribosyl)acetamidine + ATP(4-) => 5-amino-1-(5-phosphonato-beta-D-ribosyl)imidazol-3-ium + hydron + hydrogenphosphate + ADP(3-) [GO_REF:0000123]
   occurs in: cytosol [GO_REF:0000123]
   part of: purine-containing compound salvage [GO_REF:0000123]
14. phosphoribosylaminoimidazole carboxylase activity, enabled by ADE2 [GO_REF:0000123]
   5-amino-1-(5-phosphonato-beta-D-ribosyl)imidazol-3-ium + carbon dioxide => hydron + 5-amino-1-(5-phosphonato-D-ribosyl)imidazole-4-carboxylate [GO_REF:0000123]
   occurs in: cytosol [GO_REF:0000123]
   part of: purine-containing compound salvage [GO_REF:0000123]
15. phosphoribosylaminoimidazolesuccinocarboxamide synthase activity, enabled by ADE1 [GO_REF:0000123]
   L-aspartate(1-) + ATP(4-) + 5-amino-1-(5-phosphonato-D-ribosyl)imidazole-4-carboxylate => hydron + hydrogenphosphate + ADP(3-) + SAICAR(4-) [GO_REF:0000123]
   occurs in: cytosol [GO_REF:0000123]
   part of: purine-containing compound salvage [GO_REF:0000123]
16. N6-(1,2-dicarboxyethyl)AMP AMP-lyase (fumarate-forming) activity, enabled by ADE13 [GO_REF:0000123]
   SAICAR(4-) => fumarate(2-) + 5-amino-1-(5-phospho-D-ribosyl)imidazole-4-carboxamide(2-) [GO_REF:0000123]
   occurs in: cytosol [GO_REF:0000123]
   part of: purine-containing compound salvage [GO_REF:0000123]
17. phosphoribosylaminoimidazolecarboxamide formyltransferase activity, enabled by ADE16 [GO_REF:0000123]; ADE17 [GO_REF:0000123]
   10-formyltetrahydrofolyl-(Glu)n polyanion + 5-amino-1-(5-phospho-D-ribosyl)imidazole-4-carboxamide(2-) => chemical entity + 5-formamido-1-(5-phospho-D-ribosyl)imidazole-4-carboxamide(2-) [GO_REF:0000123]
   occurs in: cytosol [GO_REF:0000123]
   part of: purine-containing compound salvage [GO_REF:0000123]
18. IMP cyclohydrolase activity, enabled by ADE16 [GO_REF:0000123]; ADE17 [GO_REF:0000123]
   5-formamido-1-(5-phospho-D-ribosyl)imidazole-4-carboxamide(2-) => water + IMP(2-) [GO_REF:0000123]
   occurs in: cytosol [GO_REF:0000123]
   part of: purine-containing compound salvage [GO_REF:0000123]
19. 
   hydron + formate + ATP(4-) => water + carbon dioxide + dATP(4-) [GO_REF:0000123]
   occurs in: cytosol [GO_REF:0000123]
   part of: purine-containing compound salvage [GO_REF:0000123]
   is causally upstream of step 20 (YNK1 nucleoside diphosphate kinase activity) [GO_REF:0000123]
20. nucleoside diphosphate kinase activity, enabled by YNK1 [GO_REF:0000123]
   ATP(4-) + dADP(3-) => ADP(3-) + dATP(4-) [GO_REF:0000123]
   occurs in: cytosol [GO_REF:0000123]
   part of: purine-containing compound salvage [GO_REF:0000123]
21. adenosine kinase activity, enabled by ADO1 [GO_REF:0000123]
   adenosine + ATP(4-) => hydron + adenosine 5'-monophosphate(2-) + ADP(3-) [GO_REF:0000123]
   occurs in: cytosol [GO_REF:0000123]
   part of: purine-containing compound salvage [GO_REF:0000123]
22. 
   hydron + formate + GTP(4-) => water + carbon dioxide + dGTP(4-) [GO_REF:0000123]
   occurs in: cytosol [GO_REF:0000123]
   part of: purine-containing compound salvage [GO_REF:0000123]
23. nucleoside diphosphate kinase activity, enabled by YNK1 [GO_REF:0000123]
   ATP(4-) + GDP(3-) => GTP(4-) + ADP(3-) [GO_REF:0000123]
   occurs in: cytosol [GO_REF:0000123]
   part of: purine-containing compound salvage [GO_REF:0000123]
24. GMP synthase (glutamine-hydrolyzing) activity, enabled by GUA1 [GO_REF:0000123]
   water + ATP(4-) + 5'-xanthylate(2-) + L-glutamine zwitterion => hydron + diphosphoric acid + L-glutamate(1-) + adenosine 5'-monophosphate(2-) + guanosine 5'-monophosphate(2-) [GO_REF:0000123]
   occurs in: cytosol [GO_REF:0000123]
   part of: purine-containing compound salvage [GO_REF:0000123]
25. GMP synthase (glutamine-hydrolyzing) activity, enabled by GUA1 [GO_REF:0000123]
   ammonium + ATP(4-) + 5'-xanthylate(2-) => hydron + diphosphoric acid + adenosine 5'-monophosphate(2-) + guanosine 5'-monophosphate(2-) [GO_REF:0000123]
   occurs in: cytosol [GO_REF:0000123]
   part of: purine-containing compound salvage [GO_REF:0000123]
26. GMP kinase activity, enabled by GUK1 [GO_REF:0000123]
   ATP(4-) + guanosine 5'-monophosphate(2-) => ADP(3-) + GDP(3-) [GO_REF:0000123]
   occurs in: cytosol [GO_REF:0000123]
   part of: purine-containing compound salvage [GO_REF:0000123]
27. AMP deaminase activity, enabled by AMD1 [GO_REF:0000123]
   water + hydron + adenosine 5'-monophosphate(2-) => ammonium + IMP(2-) [GO_REF:0000123]
   occurs in: cytosol [GO_REF:0000123]
   part of: purine-containing compound salvage [GO_REF:0000123]
28. IMP dehydrogenase activity, enabled by IMD2 [GO_REF:0000123]; IMD3 [GO_REF:0000123]; IMD4 [GO_REF:0000123]
   water + NAD(1-) + IMP(2-) => hydron + 5'-xanthylate(2-) + NADH(2-) [GO_REF:0000123]
   occurs in: cytosol [GO_REF:0000123]
   part of: purine-containing compound salvage [GO_REF:0000123]
29. adenylosuccinate synthase activity, enabled by ADE12 [GO_REF:0000123]
   L-aspartate(1-) + GTP(4-) + IMP(2-) => hydron + hydrogenphosphate + N(6)-(1,2-dicarboxylatoethyl)-AMP(4-) + GDP(3-) [GO_REF:0000123]
   occurs in: cytosol [GO_REF:0000123]
   part of: purine-containing compound salvage [GO_REF:0000123]
30. N6-(1,2-dicarboxyethyl)AMP AMP-lyase (fumarate-forming) activity, enabled by ADE13 [GO_REF:0000123]
   N(6)-(1,2-dicarboxylatoethyl)-AMP(4-) => fumarate(2-) + adenosine 5'-monophosphate(2-) [GO_REF:0000123]
   occurs in: cytosol [GO_REF:0000123]
   part of: purine-containing compound salvage [GO_REF:0000123]
31. AMP kinase activity, enabled by ADK1 [GO_REF:0000123]; ADK2 [GO_REF:0000123]
   ATP(4-) + adenosine 5'-monophosphate(2-) => ADP(3-) [GO_REF:0000123]
   occurs in: cytosol [GO_REF:0000123]
   part of: purine-containing compound salvage [GO_REF:0000123]
32. hypoxanthine phosphoribosyltransferase activity, enabled by HPT1 [GO_REF:0000123]
   hypoxanthine + 5-O-phosphonato-alpha-D-ribofuranosyl diphosphate(5-) => diphosphoric acid + IMP(2-) [GO_REF:0000123]
   occurs in: cytosol [GO_REF:0000123]
   part of: purine-containing compound salvage [GO_REF:0000123]
33. 5'-nucleotidase activity, enabled by ISN1 [GO_REF:0000123]
   water + IMP(2-) => inosine + hydrogenphosphate [GO_REF:0000123]
   occurs in: cytosol [GO_REF:0000123]
   part of: purine-containing compound salvage [GO_REF:0000123]
34. purine-nucleoside phosphorylase activity, enabled by PNP1 [GO_REF:0000123]
   inosine + hydrogenphosphate => hypoxanthine + alpha-D-ribose 1-phosphate(2-) [GO_REF:0000123]
   occurs in: cytosol [GO_REF:0000123]
   part of: purine-containing compound salvage [GO_REF:0000123]

Gene products: AAH1, ADE1, ADE12, ADE13, ADE16, ADE17, ADE2, ADE4, ADE57, ADE6, ADE8, ADK1, ADK2, ADO1, AMD1, APT1, APT2, CPX-1102, CPX-1103, GUA1, GUD1, GUK1, HPT1, IMD2, IMD3, IMD4, ISN1, PNP1, XPT1, YNK1